# 5-Cholestene + Oxygen + NADPH + H+ <=> 5,6beta-Epoxy-5beta-cholestane + NADP+ + H2O
KEGG reaction R04789

Equation
5-Cholestene + Oxygen + NADPH + H+ <=> 5,6beta-Epoxy-5beta-cholestane + NADP+ + H2O

Compounds
  H2O (C00001, H2O)
  NADPH (C00005, C21H30N7O17P3)
  NADP+ (C00006, C21H29N7O17P3)
  Oxygen (C00007, O2)
  H+ (C00080, H)
  5-Cholestene (C05416, C27H46)
  5,6beta-Epoxy-5beta-cholestane (C05417, C27H46O)

Substrate-product pairs
  NADPH / NADP+ (RC00001)
  5-Cholestene / 5,6beta-Epoxy-5beta-cholestane (RC00520)

Enzymes
  (EC 1.14.13.-)

Comment
  Fe2+
